Candidate Homo sapiens genes, from OCR of the figure and alias matching: CTHRC1, RAC1, C3, RHOA, ROCK2

Caption: Receptor activation by Wnt leads to the recruitment of Dsv, resulting in the activation of Rac1 and RhoA, both of which are involved in cytoskeletton remodeling and establishment of an EMT phenotype.
Paper: Striking the Target in Wnt-y Conditions: Intervening in Wnt Signaling During Cancer Progression. Tura C. Camilli, et al. Biochem Pharmacol. ;80(5):702-711. PMC2897923, Figure 2
Pathway figure: Striking the Target in Wnt-y Conditions: Intervening in Wnt Signaling During Cancer Progression
